EC 2.7.7.22: mannose-1-phosphate guanylyltransferase (GDP) (BRENDA)
Reaction: GDP + alpha-D-mannose 1-phosphate = phosphate + GDP-mannose
Class: Transferases > Transferring phosphorus-containing groups > Nucleotidyltransferases
Synonyms: GDP mannose phosphorylase, GDP-D-mannose pyrophosphorylase, GDP-mannose 1-phosphate guanylyltransferase, GDP:D-mannose-1-phosphate guanylyltransferase, GDPmannose phosphorylase, guanosine diphosphate-mannose 1-phosphate guanylyltransferase, guanosine diphosphomannose phosphorylase, guanylyltransferase, mannose 1-phosphate (guanosine diphosphate), mannose 1-phosphate guanylyltransferase, More
BRENDA pathways: d-mannose degradation
KEGG pathways: Amino sugar and nucleotide sugar metabolism; Fructose and mannose metabolism

Empadinhas, N.; Marugg, J.D.; Borges, N.; Santos, H.; Da Costa, M.S. Pathway for the synthesis of mannosylglycerate in the hyperthermophilic archaeon Pyrococcus horikoshii. Biochemical and genetic characterization of key enzymes (2001), J. Biol. Chem., 276, 43580-43588.
Organisms: Pyrococcus horikoshii
Protein: PH0925 (O58649) (hyperthermophilic archeon)
Natural substrates and products: GDPmannose + phosphate <=> GDP + mannose 1-phosphate (reverse reaction involved in synthesis of the compatible solute alpha-mannosylglycerate)
Substrates and products: GDPmannose + phosphate <=> GDP + mannose 1-phosphate
Names used: bifunctional enzyme, phosphomannose isomerase activity as well as mannose 1-phosphate guanylyltransferase activity

Carminatti, H.; Cabib, E. Phosphorylysis of the pyrophosphate bond of some nucleotides (1961), Biochim. Biophys. Acta, 53, 417-419.
Organisms: Saccharomyces cerevisiae
Natural substrates and products: GDPmannose + phosphate -> GDP + mannose 1-phosphate
Substrates and products: diphosphate cannot substitute for phosphate

Badejo, A.A.; Jeong, S.T.; Goto-Yamamoto, N.; Esaka, M. Cloning and expression of GDP-d-mannose pyrophosphorylase gene and ascorbic acid content of acerola (Malpighia glabra L.) fruit at ripening stages (2007), Plant Physiol. Biochem., 45, 665-672.
Organisms: Malpighia glabra
Protein: A0EJL9 (gene GMP)
Natural substrates and products: the essential enzyme plays a major role in the Smirnoff-Wheelers L-ascorbic acid biosynthetic pathway in plants
Source tissue: fruit (enzyme expression at different ripening stages, overview)
Cloning: gene GMP, DNA and amino acid sequence determination and analysis, sequence comparison and phylogenetic analysis, quantitative expression analysis
Names used: GDP-D-mannose pyrophosphorylase

Cottrell, T.R.; Griffith, C.L.; Liu, H.; Nenninger, A.A.; Doering, T.L. The pathogenic fungus Cryptococcus neoformans expresses two functional GDP-mannose transporters with distinct expression patterns and roles in capsule synthesis (2007), Eukaryot. Cell, 6, 776-785.
Organisms: Cryptococcus neoformans
Protein: serotype D strains JEC21
Natural substrates and products: GDP + alpha-D-mannose 1-phosphate -> phosphate + GDP-mannose; GDP-mannose, the mannose donor, required for the main cryptococcal virulence factor, a polysaccharide capsule that surrounds the cell, is produced in the cytosol by the sequential actions of phosphomannose isomerase, phosphomannomutase, and GDP-mannose pyrophosphorylase. Cryptococcus neoformans is a fungal pathogen that is responsible for life-threatening disease, particularly in the context of compromised immunity
Localisation: cytosol
Names used: GDP-D-mannose pyrophosphorylase

Badejo, A.A.; Tanaka, N.; Esaka, M. Analysis of GDP-D-mannose pyrophosphorylase gene promoter from acerola (Malpighia glabra) and increase in ascorbate content of transgenic tobacco expressing the acerola gene (2008), Plant Cell Physiol., 49, 126-132.
Organisms: Malpighia glabra
Natural substrates and products: GDP + alpha-D-mannose 1-phosphate -> phosphate + GDP-mannose (GMP catalyzes the synthesis of GDP-mannose, an important step in the formation of all guanosine-containing sugar nucleotides in plants. The GDP-mannose produced by the enzymatic action of GMP plays vital roles in both prokaryotes and eukaryotes, overview. The enzyme activity is correlated to the amount of ascorbic acid, overview); GMP is an important enzyme in the Smirnoff-Wheelers pathway for the biosynthesis of ascorbic acid in plants
Substrates and products: GDP + alpha-D-mannose 1-phosphate -> phosphate + GDP-mannose
Localisation: cytosol
Variants: increase in ascorbate content of transgenic Nicotiana tabacum expressing the gene from Malpighia glabra, transient expression of the uidA reporter gene in the protoplasts of Nicotiana tabacum BY2 suspension cultures using the MgGMP gene promoter, which shows higher activity than the cauliflower mosaic virus 35S and Arabidopsis GMP promoters
Cloning: expression analysis, and promoter determination and analysis, functional expression in Nicotiana tabacum plants
Names used: GDP-D-mannose pyrophosphorylase

Zhang, C.; Ouyang, B.; Yang, C.; Zhang, X.; Liu, H.; Zhang, Y.; Zhang, J.; Li, H.; Ye, Z. Reducing AsA leads to leaf lesion and defence response in knock-down of the AsA biosynthetic enzyme GDP-D-mannose pyrophosphorylase gene in tomato plant (2013), PLoS ONE, 8, e61987.
Organisms: Solanum lycopersicum
Protein: GMP (Q6J1L7)
Function: physiological function (over-expression of isoform GMP3 increases total L-ascorbic acid contents and enhances the tolerance to oxidative stress in tomato. On the contrary, knock-down of GMP3 significantly decreases L-ascorbic acid contents below the threshold level and alters the phenotype of tomato plants with lesions and further senescence. More reactive oxygen species accumulate in the leaves and then trigger expressions of defence-related genes and mimic symptom occur on the leaves similar to hypersensitive responses against pathogens. Consequently, the photosynthesis of leaves falls dramatically)
Names used: GMP3; SGN-U568547

Ai, T.; Liao, X.; Li, R.; Fan, L.; Luo, F.; Xu, Y.; Wang, S. GDP-D-mannose pyrophosphorylase from Pogonatherum paniceum enhances salinity and drought tolerance of transgenic tobacco (2016), Z. Naturforsch. C, 71, 243-252.
Organisms: Pogonatherum paniceum
Function: physiological function (transgenic tobacco expressing GMPase exhibits enhanced salinity and drought resistance, a higher seed germination rate, better growth performance, a higher ascorbic acid content, a more stable redox state, higher superoxide dismutase activity, and lower levels of malonaldehyde and H2O2 under drought and salinity stress)
Expression: up-regulated (transcript levels of GMP are significantly increased in response to salinity and drought treatments)
Subunits: x * 39680, calculated
Molecular weight: 39680 Da
pI: 6.3 (calculated)
Names used: GMPase

Kondo, T.; Fujikawa, Y.; Esaka, M. A novel regulatory element responsible for high transcriptional expression of acerola GDP-D-mannose pyrophosphorylase gene (2017), Biosci. Biotechnol. Biochem., 81, 1194-1197 .
Organisms: Malpighia glabra
Protein: A0EJL9 (acerola)
Natural substrates and products: GDP + alpha-D-mannose 1-phosphate -> phosphate + GDP-mannose
Source tissue: fruit; leaf
Cloning: expressed in Arabidopsis thaliana protoplasts
Names used: GDP-D-mannose pyrophosphorylase; GMP